HS biosynthetic pathway and reaction catalyzed by NDST-1
Role of Deacetylase Activity of N-Deacetylase/N-Sulfotransferase 1 in Forming N-Sulfated Domain in Heparan Sulfate. Wenfang Dou, et al. J Biol Chem. 2015 Aug 14;290(33):20427-20437. PMC4536448, F1

HS biosynthetic pathway and reaction catalyzed by NDST-1. A, enzymatic modification steps required to produce HS. The polymerization step to form the polysaccharide backbone (-GlcA-GlcNAc-) is not shown. After NDST-1 modification, the polysaccharide undergoes C5-epimerization and 2-O-sulfation followed by 6-O-sulfation and more limited 3-O-sulfation. The shorthand keys for the symbols are depicted on the right side of the panel. B, reactions catalyzed by NDST-1. Two steps are involved to convert a GlcNAc residue to a GlcNS residue. First, NDST-1 removes the acetyl group to form GlcNH2, and the activity at this step is designated as N-deacetylase activity. Second, a sulfo group is transferred from the sulfo donor PAPS to the amino group to form GlcNS. C, locations of N-deacetylase and N-sulfotransferase domains in NDST-1. TM represents the transmembrane domain.
